Polipropene 25
KEGG compound C19505
Also called: Polypropylene

## Properties
Formula: (C3H6)n

## Comment
Same as: D05545

## Cross-references
CAS: 9003-07-0
PubChem: 124490177
